Organism: Methylobacterium nodulans (strain LMG 21967 / CNCM I-2342 / ORS 2060)

Member: Thymidylate synthase, gene thyA (Mnod_0699), UniProt B8IF20, EC 2.1.1.45
  dUMP + (6R)-5,10-methylene-5,6,7,8-tetrahydrofolate = 7,8-dihydrofolate + dTMP [RHEA:12104]
  Location: Cytoplasm
  Function: Catalyzes the reductive methylation of 2'-deoxyuridine-5'-monophosphate (dUMP) to 2'-deoxythymidine-5'-monophosphate (dTMP) while utilizing 5,10-methylenetetrahydrofolate (mTHF) as the methyl donor and reductant in the reaction, yielding dihydrofolate (DHF) as a by-product. This enzymatic reaction provides an intracellular de novo source of dTMP, an essential precursor for DNA biosynthesis.
  Evidence for the pathway: by sequence model

Pathway: dTTP biosynthesis (pyrimidine metabolism) in Methylobacterium nodulans (strain LMG 21967 / CNCM I-2342 / ORS 2060).
